# Fexinidazole Predicted Metabolism Pathway (SMP0174815, PW176497)

Organism: Homo sapiens
Category: Metabolic

## Summary
Metabolites of Fexinidazole are predicted with biotransformer.

## Proteins
Cytochrome P450 3A4 (CYP3A4, P08684)

## Compounds and other labels in the diagram
Liver

## References
PMID 35536252, PMID 11181494, PMID 3460094, PMID 3267210